DSG2-AS1 (Homo sapiens): relations recorded in Comparative Toxicogenomics Database

DSG2-AS1 is affected by cisplatin [PMID 27392435]; nickel atom [PMID 24768652, 25583101]; sodium arsenite [PMID 34032870].